sporothriolide biosynthetic gene cluster (FunBGCs FBGC00169)

Organism: Hypomontagnella monticulosa MUCL-54604
Core enzymes: none

Genes, in cluster order
- spoC (QOV03401.1): major facilitator superfamily transporter SpoC
- spoD (QOV03402.1): transcription factor SpoD
- spofasA (QOV03403.1): fatty acid synthase subunit alpha SpofasA
- spoE (QOV03404.1): citrate synthase-like protein SpoE
- spoF (QOV03405.1): major facilitator superfamily transporter SpoF
- spoG (QOV03412.1): 2OG-Fe(II)-dependent dioxygenase SpoG
- spoH (QOV03406.1): lactonase SpoH
- spoI (QOV03407.1): cupin domain-containing protein SpoI
- spoJ (QOV03408.1): lactonase SpoJ
- spoK (QOV03409.1): decarboxylase SpoK
- spoL (QOV03410.1): 2-methylcitrate dehydratase SpoL
- spofasB (QOV03397.1): fatty acid synthase subunit beta SpofasB

References: PMID 34123230, doi:10.1039/d0sc04886k